# PPIF
Organism: Homo sapiens
Identifier: P30405
Protein name: Peptidyl-prolyl cis-trans isomerase F, mitochondrial

Regulation collected from pathway and interaction resources:
AKT2 (RAC-beta serine/threonine-protein kinase) activates PPIF [PhosphoSite, SIGNOR, Sparser, iPTMnet; PMID 25650317]
GSK3B (Glycogen synthase kinase-3 beta) activates PPIF [PhosphoSite, SIGNOR, iPTMnet; PMID 32814770]
Signalling regulators without a cited paper, each activates PPIF: HADH, HSD17B10, PPID [KEGG]
Signalling regulators without a cited paper, each inhibits PPIF: PRKCE [KEGG]
MYC (Myc proto-oncogene protein) induces transcription of PPIF [JASPAR, TFactS, DoRothEA confidence A; PMID 11983916]
hsa-miR-1281 targets the mRNA of PPIF [miRTarBase; PMID 31884421]
hsa-miR-21 targets the mRNA of PPIF [miRTarBase; PMID 18829576]
Phosphorylation at Ser31 by AKT2 [PhosphoSite, SIGNOR, Sparser; PMID 25650317]
Phosphorylation at Ser191 by GSK3B [PhosphoSite, SIGNOR; PMID 32814770]
Binding partners, no direction known: ABI2 [HuRI, IntAct; PMID 25416956, 29892012]

Intercellular roles and location: intracellular